Vitamin B12 metabolism (part 1 of 2)
Bos taurus pathway, WikiPathways WP3193
This pathway was inferred from Homo sapiens pathway WP1533_96310] with a 81.0% conversion rate.
Classified as: cobalamin metabolic pathway; pernicious anemia

Vitamin B12 is a water soluble, organic compound and essential nutrient involved in the everyday functioning of the nervous system and the brain. 

Vitamin B12 is involved in the preservation and regeneration of the myelin shealth - the protective fatty layer that acts as an insulator in nerve axons.

Animals store vitamin B12 in liver and muscle and therefore eggs, milk, meat, liver are sources of the vitamin.

Problems in metabolism of vitamin B12 lead to "persistent" lack of energy to perform every day tasks. 

The genes and pathways highlighted above describe several routes through which genes and metabolites involved in B12 metabolism are interconnected.

Central B12 metabolism nodes include folate metabolism and the synthesis of the citric acid cycle intermediates and succinyl-CoA, cyanocobalamin into methylcobalamin conversion, tyrosine nitration and riboflavin pathways.

Steps of the pathway (the order is not curated; it follows the arrows of the diagram):
1. TCN2 -> TCN2 (From intracellular part to the plasma)
2. Vitamin B12/Cobalamin => Cbl/HC (bound by TCN1)
3. Vitamin B12/Cobalamin -> Methylcob(III)alamin (dashed line; is composed of)
4. Vitamin B12/Cobalamin modifies CRP
5. Vitamin B12/Cobalamin -> Cob(I)alamin (dashed line; is composed of)
6. Vitamin B12/Cobalamin modifies Methylmalonic acid
7. Vitamin B12/Cobalamin -> Cob(II)alamin (dashed line; is composed of)
8. Vitamin B12/Cobalamin -> Adenosylcobalamin (dashed line; is composed of)
9. Vitamin B12/Cobalamin modifies Homocysteine
10. Vitamin B12/Cobalamin modifies Fibrinogen
11. Vitamin B12/Cobalamin modifies TNF
12. Vitamin B12/Cobalamin modifies INS
13. Vitamin B12/Cobalamin modifies LDL-C
14. Vitamin B12/Cobalamin modifies IL6
15. Vitamin B12/Cobalamin -> Vitamin B12/Cobalamin (From intracellular part to the plasma)
16. Cbl/HC => Cbl/IF (bound by GIF (CBLIF))
17. Cbl/IF -> Cbl/TC (bound by TCN2)
18. Cbl/TC -> Cbl/TC (From intracellular part to the plasma)
19. Methylcob(III)alamin -> Methylcob(III)alamin (From intracellular part to the plasma)
20. CRP stimulates ICAM1
21. Cob(I)alamin -> Methylcob(III)alamin
22. Cob(I)alamin -> Cob(II)alamin (catalysed by CBR)
23. Cob(II)alamin -> Methylcob(III)alamin (stimulated by S-Adenosylmethionine; catalysed by MTRR)
24. Cob(II)alamin + NADPH -> Cob(I)alamin + NADP+ (stimulated by S-Adenosylmethionine; requires FAD)
25. Cob(II)alamin -> Adenosylcobalamin (catalysed by MMAB)
26. Cob(II)alamin -| MTR
27. Adenosylcobalamin -> Adenosylcobalamin (From intracellular part to the plasma)
28. Methylmalonic acid -> Methylmalonic acid (From intracellular part to the plasma)
29. Homocysteine -> Methionine (requires 5-methyl-THF, Methylcob(III)alamin; catalysed by MTR)
30. Homocysteine modifies Methylmalonic acid; Methylmalonic acid modifies Homocysteine
31. Homocysteine modifies Pyridoxal 5'-phosphate
32. Homocysteine modifies Creatinine
33. Homocysteine -> Cystathionine (catalysed by CBS; requires Serine, Pyridoxal 5'-phosphate)
34. Homocysteine stimulates F7
35. Homocysteine stimulates CCL2
36. Homocysteine -> Homocysteine (From intracellular part to the plasma)
37. Methionine -> S-Adenosylmethionine (catalysed by MAT1A)
38. Methionine -> Methionine (From intracellular part to the plasma)
39. S-Adenosylmethionine => S-Adenosylhomocysteine
40. S-Adenosylmethionine -> S-Adenosylmethionine (From intracellular part to the plasma)
41. S-Adenosylhomocysteine -> S-Adenosylhomocysteine (From intracellular part to the plasma)
42. Pyridoxal 5'-phosphate modifies CRP
43. Pyridoxal 5'-phosphate modifies Fibrinogen
44. Pyridoxal 5'-phosphate -> PGE1
45. Pyridoxal 5'-phosphate -| IL6
46. Pyridoxal 5'-phosphate -> Pyridoxal 5'-phosphate (From intracellular part to the plasma)
47. Fibrinogen -> Fibrin (catalysed by F2)
48. Fibrinogen -> Fibrinogen (From intracellular part to the plasma)
49. Fibrin -> D-dimer (catalysed by PLG)
50. Fibrin -> Fibrin (From intracellular part to the plasma)
51. D-dimer -> D-dimer (From intracellular part to the plasma)
52. PGE1 -> PGE1 (From intracellular part to the plasma)
53. IL6 stimulates CRP
54. IL6 stimulates Fibrinogen
55. IL6 -> IL6 (From intracellular part to the plasma)
56. Creatinine modifies Cbl/TC
57. Creatinine -> Creatinine (From intracellular part to the plasma)
58. Cystathionine -> Cysteine (catalysed by CTH)
59. F7 stimulates F2
60. F7 -> F7 (From intracellular part to the plasma)
61. F2 -> F2 (From intracellular part to the plasma)
62. CCL2 -> CCL2 (From intracellular part to the plasma)
63. TNF stimulates PGE2
64. TNF stimulates ICAM1
65. TNF -| INSR
66. TNF -> TNF (From intracellular part to the plasma)
67. PGE2 -> PGE2 (From intracellular part to the plasma)
68. INSR is linked to INS
69. INS -> INS (From intracellular part to the plasma)
70. LDL-C -> LDL-C (From intracellular part to the plasma)
71. Zinc -> Zinc (From intracellular part to the plasma)
72. CUBN is linked to Cbl/IF
73. CUBN stimulates CCL5
74. CUBN binds ALB
75. CUBN binds APOA1 (this step binds HDL)
76. CUBN stimulates CCL2
77. CCL5 -> CCL5 (From intracellular part to the plasma)
78. ALB -> Fructosamine
79. ALB -> ALB (From intracellular part to the plasma)
80. Fructosamine -> Fructosamine (From intracellular part to the plasma)
81. APOA1 => APOA1 (stimulated by MPO)
82. APOA1 -> HDL/APOA1 (bound by HDL)
83. APOA1 -> APOA1 (From intracellular part to the plasma)
84. HDL/APOA1 => HDL-C (stimulated by ABCA1; bound by Cholesterol)
85. HDL-C -> HDL-C (From intracellular part to the plasma)
86. LRP2 is linked to Cbl/TC
87. LRP2 binds ALB
88. D-Methylmalonyl-CoA -> Methylmalonic acid (catalysed by MM-CoA-H)
89. D-Methylmalonyl-CoA -> L-Methylmalonyl-CoA (catalysed by MCEE)
90. L-Methylmalonyl-CoA -> Succinyl-CoA (catalysed by MUT (MMUT); requires Adenosylcobalamin)
91. Serine -> Serine (From intracellular part to the plasma)
92. [Prostaglandin metabolism] -> PGE1 (dashed line; is composed of)
93. [Prostaglandin metabolism] -> PGE2 (dashed line; is composed of)
94. [Prostaglandin metabolism] -> PGF2a (dashed line; is composed of)
95. [Prostaglandin metabolism] -> Thromboxane A2 (dashed line; is composed of)
96. PGF2a -> PGF2a (From intracellular part to the plasma)
97. Thromboxane A2 => Thromboxane B2
98. Thromboxane B2 -> Thromboxane B2 (From intracellular part to the plasma)
99. NADP+ -> NADP+ (From intracellular part to the plasma)
100. NADPH -> NADPH (From intracellular part to the plasma)
101. SOD3 -> SOD3 (From intracellular part to the plasma)
102. N2O -| MUT (MMUT)
103. N2O -| MTR
104. Ascorbic acid -| PGE2
105. Ascorbic acid -> Ascorbic acid (From intracellular part to the plasma)
106. SERPINE1 -| PLAT
107. SERPINE1 -> SERPINE1 (From intracellular part to the plasma)
108. PLAT stimulates PLG
109. PLAT -> PLAT (From intracellular part to the plasma)
110. PLG -> PLG (From intracellular part to the plasma)
111. SERPINA3-7 (LOC784932) -| LDLR
112. SERPINA3-7 (LOC784932) -> SERPINA3-7 (LOC784932) (From intracellular part to the plasma)
113. LDLR is linked to LDL
114. LDL => oxLDL (stimulated by MPO, Homocysteine; inhibited by HDL; requires Zinc)
115. LDL stimulates CCL2 (inhibited by HDL)
116. LDL -> LDL (From intracellular part to the plasma)
117. oxLDL -> oxLDL (From intracellular part to the plasma)
118. a-Tocopherol -| PGE2
119. a-Tocopherol -> a-Tocopherol (From intracellular part to the plasma)
120. Group object (NFKB2:RELA:NFKB1 complex) is required for ICAM1
121. Group object (NFKB2:RELA:NFKB1 complex) is required for IFNG (this step is required for IL6; this step is required for TNF; this step is required for CCL5; this step is required for IL1B)
122. IFNG -> IFNG (From intracellular part to the plasma)
123. (NO, NO₃⁻, NO₂, HNO₂, N2O, ONOO-ONOOH) -| Methylcob(III)alamin
124. (NO, NO₃⁻, NO₂, HNO₂, N2O, ONOO-ONOOH) -| 5-methyl-THF
125. 5-methyl-THF modifies Homocysteine
126. 5-methyl-THF -> THF (catalysed by MTR)
127. 5-methyl-THF modifies Fibrinogen
128. 5-methyl-THF -> 5-methyl-THF (From intracellular part to the plasma)
129. THF => 5,10-Methylene-THF (catalysed by SHMT2)
130. 5,10-Methylene-THF + NADPH -> 5-methyl-THF + NADP+ (catalysed by MTHFR)
131. VLDL -> VLDL (From intracellular part to the plasma)
132. O₂ -> H₂O₂ (catalysed by Group object (SOD3, SOD1, SOD2))
133. H₂O₂ -> HOCl (catalysed by MPO; requires Chlorine; bound by NO)
134. [DNA Oxidation] -> (H₂O₂, O₃, HOCl, O₂) (dashed line; is composed of)
135. [DNA Oxidation] -> 8-OHdG (dashed line; is composed of)
136. 8-OHdG -> 8-OHdG (From intracellular part to the plasma)
137. Glucose binds HBA
138. Glucose stimulates INS
139. Glucose binds HBG (LOC107131172)
140. Glucose binds ALB
141. Glucose -> Glucose (From intracellular part to the plasma)
142. HBA -> HbA1c
143. HbA1c -> HbA1c (From intracellular part to the plasma)
144. HBG (LOC107131172) -> HbA1c
145. vitamin D modifies LDL-C
146. vitamin D -> vitamin D (From intracellular part to the plasma)
147. Chlorine -> Chlorine (From intracellular part to the plasma)
148. [Protein tyrosine nitration] -> Nitrogen Compunds (dashed line; is composed of)
149. [Protein tyrosine nitration] -> Nitrotyrosine (dashed line; is composed of)
150. [Protein tyrosine nitration] -> APOA1 (dashed line; is composed of)
151. Nitrogen Compunds -> Nitrotyrosine (dashed line; is composed of)
152. Riboflavin modifies LDL-C
153. Riboflavin -> Riboflavin (From intracellular part to the plasma)
154. IL1B stimulates PGE2
155. IL1B -> IL1B (From intracellular part to the plasma)
156. [Lipoprotein metabolism] -> APOE (dashed line; is composed of)
157. [Lipoprotein metabolism] -> APOB (dashed line; is composed of)
158. [Lipoprotein metabolism] -> LDL (dashed line; is composed of)
159. [Lipoprotein metabolism] -> oxLDL (dashed line; is composed of)
160. [Lipoprotein metabolism] -> APOA1 (dashed line; is composed of)
161. [Lipoprotein metabolism] -> SAA1 (dashed line; is composed of)
162. [Lipoprotein metabolism] -> SAA2 (dashed line; is composed of)
163. [Lipoprotein metabolism] -> SAA3 (dashed line; is composed of)
164. [Lipoprotein metabolism] -> SAA4 (dashed line; is composed of)
165. APOE binds LDLR
166. APOE -> TAG
167. TAG -> TAG (From intracellular part to the plasma)
168. APOB -> VLDL/APOB (bound by VLDL)
169. APOB => LDL/APOB (bound by LDL)
170. APOB -> APOB (From intracellular part to the plasma)
171. VLDL/APOB => VLDL-TAG (bound by TAG)
172. VLDL-TAG -> VLDL-TAG (From intracellular part to the plasma)
173. LDL/APOB => LDL-C (bound by Cholesterol)
174. SAA1 -> HDL/SAA
175. HDL/SAA => HDL-C (stimulated by ABCA1, SCARB1)
176. SAA2 -> HDL/SAA
177. SAA3 -> HDL/SAA
178. SAA4 -> HDL/SAA
179. [Lipid peroxidation] stimulates CRP
180. [Lipid peroxidation] -> oxLDL (dashed line; is composed of)
181. [Lipid peroxidation] -> F2-Isoprostane (dashed line; is composed of)
182. F2-Isoprostane -> 8-Isoprostaglandin F2a (dashed line; is composed of)
183. F2-Isoprostane -> F2-Isoprostane (From intracellular part to the plasma)
184. 8-Isoprostaglandin F2a -> 8-Isoprostaglandin F2a (From intracellular part to the plasma)
185. HDL binds HDL/SAA
186. HDL -> HDL (From intracellular part to the plasma)
187. Cholesterol -> Cholesterol (From intracellular part to the plasma)

Also drawn, without a connecting line: NO₃⁻; Ascorbic acid; NO₂; ONOO-ONOOH; HNO₂; Thromboxane B2; O₃

Gene products (51): CCL2, NFKB2, CBLIF, TCN2, RELA, TCN1, LRP2, CUBN, NFKB1, MMAB, MAT1A, MTR, MCEE, MTRR, MMUT, SHMT2, CBS, MPO, SERPINE1, PLAT, PLG, F2, F7, SOD3, CTH, MTHFR, SOD1, LOC784932, LDLR, APOB, SCARB1, ABCA1, SAA4, SAA3, APOA1, SAA1, APOE, SAA2, SOD2, TNF, IL1B, INSR, IL6, IFNG, ALB, INS, CCL5, HBA, ICAM1, LOC107131172, CRP

Small molecules: PGE2, Thromboxane B2, PGF2a, 8-Isoprostaglandin F2a, F2-Isoprostane, a-Tocopherol, PGE1, Thromboxane A2, NADH, NADP+, Cysteine, H₂O₂, 5,10-Methylene-THF, Creatinine, 5-methyl-THF, THF, NADPH, NAD, Homocysteine, Pyridoxal 5'-phosphate, Serine, LDL, VLDL-TAG, HDL-C, VLDL, HDL, LDL/APOB, VLDL/APOB, oxLDL, LDL-C, Cholesterol, TAG, HDL/SAA, HDL/APOA1, Adenosylcobalamin, Methylcob(III)alamin, Vitamin B12/Cobalamin, Cob(II)alamin, Cob(I)alamin, FAD, 8-OHdG, Chlorine, vitamin D, Cystathionine, Zinc, NO, NO₃⁻, NO₂, O₃, HOCl, HNO₂, N2O, Riboflavin, O₂, S-Adenosylhomocysteine, Methionine, S-Adenosylmethionine, Succinyl-CoA, Methylmalonic acid, Cbl/TC, L-Methylmalonyl-CoA, Cbl/IF, Cbl/HC, D-Methylmalonyl-CoA, Nitrotyrosine, ONOO-ONOOH, Fructosamine, Glucose, Ascorbic acid

Linked pathways: Protein tyrosine nitration; Prostaglandin metabolism; Lipoprotein metabolism; Lipid peroxidation; DNA Oxidation
Diagram labels: LEGEND; Micronutrients; Selenoproteins; Enzymes; Other proteins; Cofactors; Metabolites; Transcription factor; Process or metabolism involved in Se Pathway; Overarching process; Selenium status; Catalysis; Reaction; Conversion; Cofactor conversion; Necessary stimulation; Stimulation; Inhibition; Binding; Cleavage; Negative Effect; is composed of; From intracellular part to the plasma; Biomarker for; Protein*; Protein with polymorphism; Intracellular; Plasma
Notes on components:
- PGE2: Prostaglandin E2
- CCL2: Monocyte Chemotactic Protein 1
- PGF2a: Prostaglandin F2a
- NFKB2: nuclear factor of kappa light polypeptide gene enhancer in B-cells 2
- GIF (CBLIF): gastric intrinsic factor (vitamin B synthesis)
- GIF (CBLIF): Also known as GIF
- TCN2: transcobalamin II; macrocytic anemia
- PGE1: Prostaglandin E1
- RELA: nuclear factor of kappa light polypeptide gene enhancer in B-cells 3, p65
- TCN1: transcobalamin I (vitamin B12 binding protein, R binder family)
- LRP2: Low density lipoprotein receptor-related protein 2
- CUBN: cubilin (intrinsic factor-cobalamin receptor)
- NFKB1: nuclear factor NF-kappa-B p50 subunit
- MM-CoA-H: (S)-methylmalonyl-CoA hydrolase
- CBR: cob(II)alamin reductase
- MMAB: methylmalonic aciduria (cobalamin deficiency) cblB type
- MMAB: Also known as ATR
- MAT1A: Methionine adenosyltransferase
- MTR: 5-methyltetrahydrofolate-homocysteine methyltransferase
- MTR: Also known as MS
- MCEE: methylmalonyl CoA epimerase
- MTRR: 5-methyltetrahydrofolate-homocysteine methyltransferase reductase
- MUT (MMUT): methylmalonyl Coenzyme A mutase
- MUT (MMUT): Also known as MCM
- SHMT2: Serine hydroxymethyltransferase
- CBS: cystathionine-beta-synthase
- NADH: Reduced nicotinamide adenine diphosphate
- NADP+: Nicotinamide adenine dinucleotide phosphate-Oxidized
- MPO: Myeloperoxidase
- SERPINE1: Serpin peptidase inhibitor, clade E (nexin, plasminogen activator inhibitor type 1), member 1
- PLAT: plasminogen activator, tissue
- F2: coagulation factor II (thrombin)
- F7: coagulation factor VII (serum prothrombin conversion accelerator)
- H₂O₂: Hydrogen peroxide
- 5,10-Methylene-THF: 5,10-Methylenetetrahydrofolate
- Creatinine: Creatine anhydride
- Creatinine: A breakdown product of creatine phosphate in muscle
- 5-methyl-THF: 5-methyltetrahydrofolate
- 5-methyl-THF: Predominant food folate
- SOD3: superoxide dismutase 3, extracellular
- CTH: cystathionase
- THF: Tetrahydrofolic acid
- NADPH: Nicotinamide adenine dinucleotide phosphate-Reduced
- NAD: Nicotinamide adenine dinucleotide
- MTHFR: 5,10-methylenetetrahydrofolate reductase
- MTHFR: Homozygous of (MTHFR) 677C-T variant may have enzyme activities up to 50% lower than those without the polymorphism increasing the risk of hyperhomocysteinemia
- SOD1: superoxide dismutase 1, soluble
- LDL: low-density lipoprotein
- SERPINA3-7 (LOC784932): alpha-1-antichymotrypsin
- SERPINA3-7 (LOC784932): serpin peptidase inhibitor, clade A (alpha-1 antiproteinase, antitrypsin), member 3
- VLDL-TAG: very-low-density lipoprotein-triglyceride
- VLDL-TAG: Triglyceride transport
- LDLR: low density lipoprotein receptor
- HDL-C: high-density lipoprotein cholesterol
- HDL-C: Cholesterol transport
- VLDL: very-low-density lipoprotein
- HDL: high-density lipoprotein
- APOB: apolipoprotein B
- SCARB1: scavenger receptor class B, member 1
- LDL/APOB: low-density lipoprotein
- LDL/APOB: LDL particle contains 1 molecule of apo B
- VLDL/APOB: very-low-density lipoprotein
- VLDL/APOB: The VLDL is produced in the liver, contains one molecule of apoB100
- oxLDL: oxidized low-density lipoprotein
- LDL-C: low-density lipoprotein cholesterol
- ABCA1: ATP-binding cassette, sub-family A (ABC1), member 1
- SAA4: serum amyloid A4, constitutive
- SAA3: serum amyloid A3 pseudogene
- TAG: Triacylglycerol
- APOA1: apolipoprotein A-I
- SAA1: serum amyloid A1
- HDL/SAA: high-density lipoprotein
- HDL/SAA: SAA circulates in plasma as a constituent of high density lipoproteins (HDL).
- APOE: apolipoprotein A-I
- APOA1: Nitrotyrosinated apolipoprotein A-I
- SAA2: serum amyloid A2
- HDL/APOA1: high-density lipoprotein
- HDL/APOA1: ApoA-I is present on the majority of HDL particles and constitutes aprox 70% of the apolipoprotein content of HDL particles
- Cob(II)alamin: oxidized cobalamin
- Cob(I)alamin: Reduced cobalamin
- FAD: Flavin adenine dinucleotide
- 8-OHdG: 8-Hydroxy-deoxyguanosine
- SOD2: superoxide dismutase 2, mitochondrial
- NO₂: Nitrogen dioxide
- N2O: Dinitrogen oxide
- N2O: Nitrous oxide
- TNF: tumor necrosis factor (TNF superfamily, member 2)
- HbA1c: Glycated hemoglobin
- IL1B: interleukin 1, beta
- INSR: Insulin receptor
- IL6: interleukin 6 (interferon, beta 2)
- IFNG: interferon, gamma
- CCL5: chemokine (C-C motif) ligand 5
- HBA: hemoglobin, alpha 1
- ICAM1: soluble intercellular adhesion molecule 1
- HBG (LOC107131172): hemoglobin, beta
- CRP: C-reactive protein, pentraxin-related
- Riboflavin: Also known as vitamin B2
- Methylmalonic acid: Methylmalonate
- Cbl/TC: Cobalamin Transcobalamin complex
- Cbl/IF: Cobalamin Intrinsic factor complex
- Cbl/HC: Cobalamin haptocorrin complex
- Cbl/TC: Holotranscobalamin
- ONOO-ONOOH: Peroxynitrite
Literature for components:
- PGE2: PMID 18420277, 12432931, 9159205
- Thromboxane B2: PMID 3790723
- CCL2: PMID 19625220, 19940234, 15631778
- PGF2a: PMID 18420277, 12432932
- 8-Isoprostaglandin F2a: PMID 18522490
- [Protein tyrosine nitration]: PMID 19415921
- GIF (CBLIF): PMID 16846473, 9587028, 17163662, 14695536
- TCN2: PMID 16846473, 9587028, 17163662, 15782407, 19373259, 12816923, 16239338, 18226574
- F2-Isoprostane: PMID 18522490
- a-Tocopherol: PMID 2992548, 11121721, 9730949, 11325678, 17311055, 1492101
- CCL2: PMID 19625220, 19940234
- [Lipoprotein metabolism]: PMID 18987785, 1597321
- [Lipid peroxidation]: PMID 10064852, 17960332
- PGE1: PMID 9627909, 12831960
- TCN2: PMID 16846473, 9587028, 17163662, 15782407, 19373259, 12816923, 16239338
- [DNA Oxidation]: PMID 2602371
- TCN1: PMID 17163662, 16846473, 9587028
- LRP2: PMID 16846473, 11832420, 11012887
- CUBN: PMID 16846473, 9587028, 17163662, 10468579, 11012887, 15631778
- Thromboxane A2: PMID 3790723, 18420277, 12432933
- MM-CoA-H: PMID 6885824
- CBR: PMID 11472746, 4390543
- MMAB: PMID 17163662
- MAT1A: PMID 10720158
- MTR: PMID 19450180, 10833329, 17163662, 10377254, 6107306
- MTRR: PMID 11472746, 18226574
- MUT (MMUT): PMID 16846473, 18563633
- SHMT2: PMID 10716626, 11001804
- CBS: PMID 17534535
- MPO: PMID 15689384, 16430221, 11090610
- SERPINE1: PMID 11460480
- PLAT: PMID 11460480
- PLG: PMID 11460480
- F2: PMID 15837518, 19674315
- F7: PMID 19674315, 10653827
- 5,10-Methylene-THF: PMID 12569109, 11001804
- Creatinine: PMID 12663279, 16239338
- 5-methyl-THF: PMID 12569109, 10833329, 16472406, 12860264, 3954771, 17045981
- THF: PMID 12569109
- MTHFR: PMID 19450180, 12569109
- Homocysteine: PMID 10653827, 10833329, 19854035, 11447214, 14999406, 12831960, 19625220, 12860264, 12571671, 16472406, 12663279
- Pyridoxal 5'-phosphate: PMID 12831960, 12860264, 16472406
- Serine: PMID 11001804, 10716626
- LDL: PMID 18987785, 17311055, 19940234
- SERPINA3-7 (LOC784932): PMID 10048303, 1848582
- VLDL-TAG: PMID 17511631
- LDLR: PMID 10048303, 3283935
- HDL-C: PMID 15976321
- VLDL: PMID 17511631, 18927507
- HDL: PMID 15976321, 19940234, 10468579
- APOB: PMID 17511631
- SCARB1: PMID 16120612
- LDL/APOB: PMID 12419480, 17964036
- VLDL/APOB: PMID 17511631
- oxLDL: PMID 18987785, 17311055, 19940234
- LDL-C: PMID 12419480, 17964036, 6668142
- Cholesterol: PMID 15976321
- ABCA1: PMID 15976321, 16120612
- SAA4: PMID 15976321, 4086942
- SAA3: PMID 15976321, 4086942
- TAG: PMID 17511631, 11279066
- APOA1: PMID 15976321
- HDL: PMID 15976321
- SAA1: PMID 15976321, 4086942
- HDL/SAA: PMID 15976321, 4086942, 16120612
- APOE: PMID 3283935, 11279066
- APOA1: PMID 15314690
- APOA1: PMID 15976321, 10468579
- SAA2: PMID 15976321, 4086942
- HDL/APOA1: PMID 15976321
- Adenosylcobalamin: PMID 17163662, 18563633
- Methylcob(III)alamin: PMID 17163662, 11472746, 3954771, 17045981
- Vitamin B12/Cobalamin: PMID 17163662, 16846473, 9587028, 12860264, 6668142, 12571671, 16472406, 16239338, 19707742, 20110595, 16690356
- Cob(II)alamin: PMID 17163662, 11472746
- Vitamin B12/Cobalamin: PMID 17163662, 16846473, 9587028, 12860264, 6668142, 12571671, 16472406, 16239338
- Cob(I)alamin: PMID 11533328, 17163662, 11472746
- 8-OHdG: PMID 2602371
- vitamin D: PMID 6668142
- NO: PMID 11090610, 16430221, 14999406, 10377254
- N2O: PMID 10377254, 6107306
- D-dimer: PMID 11460480, 19413181
- TNF: PMID 19854035, 16202558, 9368067
- HbA1c: PMID 11307174
- Fibrinogen: PMID 11251339, 11956665, 12860264
- IL1B: PMID 8413223, 19854035
- INSR: PMID 9368067, 17049925
- IL6: PMID 19854035, 11251339
- IFNG: PMID 16835236
- ALB: PMID 19024248, 11012887
- INS: PMID 9368067, 17713401, 19707742
- CCL5: PMID 15631778, 15117956
- IL6: PMID 19854035, 11251339, 20110595, 19803417
- HBA: PMID 11307174
- ICAM1: PMID 16202558
- IL1B: PMID 8413223, 19854035, 9159205
- TNF: PMID 19854035, 16202558, 9368067, 16690356, 9159205
- HBG (LOC107131172): PMID 11307174
- Fibrin: PMID 15837518, 11460480
- CRP: PMID 19803417, 17311055, 16202558, 15668660, 12860264, 17960332
- Riboflavin: PMID 19403631, 6668142
- S-Adenosylhomocysteine: PMID 12569109, 18203897
- Methionine: PMID 15680219, 12569109, 10833329
- S-Adenosylmethionine: PMID 12569109, 11017945, 10720158, 11472746
- Succinyl-CoA: PMID 16846473, 18563633
- Methylmalonic acid: PMID 18563633, 12571671
- Cbl/TC: PMID 16846473, 9587028, 17163662
- Methylmalonic acid: PMID 18563633
- L-Methylmalonyl-CoA: PMID 16846473, 18563633
- Cbl/IF: PMID 16846473, 9587028, 17163662
- Cbl/HC: PMID 16846473, 9587028, 17163662
- D-Methylmalonyl-CoA: PMID 16846473, 18563633
- Cbl/TC: PMID 16846473, 9587028, 17163662, 16239338
- Nitrotyrosine: PMID 19415921
- Fructosamine: PMID 19024248
- Glucose: PMID 17713401, 11307174
- Ascorbic acid: PMID 18938145, 2992548, 1492101
References:
- Gaughan DJ et al. (2001) The methionine synthase reductase (MTRR) A66G polymorphism is a novel genetic determinant of plasma homocysteine concentrations. Atherosclerosis. PMID 11472746
- Jeong D et al. (2002) Selenoprotein W is a glutathione-dependent antioxidant in vivo. FEBS Lett. PMID 12062442
- Al-Obaidi MK et al. (2000) Relationships between homocysteine, factor VIIa, and thrombin generation in acute coronary syndromes. Circulation. PMID 10653827
- Aksoy E et al. (2005) Inhibition of phosphoinositide 3-kinase enhances TRIF-dependent NF-kappa B activation and IFN-beta synthesis downstream of Toll-like receptor 3 and 4. Eur J Immunol. PMID 15940673
- Krishnaveni GV et al. (2009) Low plasma vitamin B12 in pregnancy is associated with gestational 'diabesity' and later diabetes. Diabetologia. PMID 19707742
- Helgerud P et al. (1981) Acyl-CoA:cholesterol acyltransferase in human small intestine: its activity and some properties of the enzymic reaction. J Lipid Res. PMID 6113262
- Needleman P et al. (1979) Triene prostaglandins: prostacyclin and thromboxane biosynthesis and unique biological properties. Proc Natl Acad Sci U S A. PMID 218223
- Kovacs E (2005) The serum levels of soluble intercellular adhesion molecule-1 (sICAM-1) and soluble gp130 (sgp130) in different tumour stages. Correlation between the two parameters in progression of malignancy. Biomed Pharmacother. PMID 16202558
- Abello N et al. (2009) Protein tyrosine nitration: selectivity, physicochemical and biological consequences, denitration, and proteomics methods for the identification of tyrosine-nitrated proteins. J Proteome Res. PMID 19415921
- Moore SA et al. (1995) Docosahexaenoic acid synthesis in human skin fibroblasts involves peroxisomal retroconversion of tetracosahexaenoic acid. J Lipid Res. PMID 8656081
- Walker GA et al. (1969) Enzymatic conversion of vitamin B 12a to adenosyl-B 12: evidence for the existence of two separate reducing systems. Arch Biochem Biophys. PMID 4390543
- Correa-Cerro LS et al. (2005) 3beta-hydroxysterol Delta7-reductase and the Smith-Lemli-Opitz syndrome. Mol Genet Metab. PMID 15670717
- Waterham HR et al. (1998) Smith-Lemli-Opitz syndrome is caused by mutations in the 7-dehydrocholesterol reductase gene. Am J Hum Genet. PMID 9683613
- Whitehead VM (2006) Acquired and inherited disorders of cobalamin and folate in children. Br J Haematol. PMID 16846473
- Arbogast S et al. (2009) Oxidative stress in SEPN1-related myopathy: from pathophysiology to treatment. Ann Neurol. PMID 19557870
- Huerta C et al. (2009) Structure and mechanism of a eukaryotic FMN adenylyltransferase. J Mol Biol. PMID 19375431
- Brigelius-Flohé R (1999) Tissue-specific functions of individual glutathione peroxidases. Free Radic Biol Med. PMID 10569628
- Edmondson DE et al. (2001) The covalent FAD of monoamine oxidase: structural and functional role and mechanism of the flavinylation reaction. Antioxid Redox Signal. PMID 11761328
- Taki T et al. (1981) Phospholipase D from rat brain. Methods Enzymol. PMID 7278682
- Erickson SK et al. (1981) Cholesterol 7 alpha-hydroxylase from human liver: partial purification and reconstruction into defined phospholipid-cholesterol vesicles. J Lipid Res. PMID 7288293
- Ogawa H et al. (2000) Serine hydroxymethyltransferase and threonine aldolase: are they identical? Int J Biochem Cell Biol. PMID 10716626
- Hink HU et al. (2002) Peroxidase properties of extracellular superoxide dismutase: role of uric acid in modulating in vivo activity. Arterioscler Thromb Vasc Biol. PMID 12231557
- Gordon MM et al. (2004) A genetic polymorphism in the coding region of the gastric intrinsic factor gene (GIF) is associated with congenital intrinsic factor deficiency. Hum Mutat. PMID 14695536
- Chen D et al. (2006) Identification and functional characterization of hCLS1, a human cardiolipin synthase localized in mitochondria. Biochem J. PMID 16716149
- Olivier LM et al. (1999) Characterization of phosphomevalonate kinase: chromosomal localization, regulation, and subcellular targeting. J Lipid Res. PMID 10191291
- Panee J et al. (2007) Selenoprotein H is a redox-sensing high mobility group family DNA-binding protein that up-regulates genes involved in glutathione synthesis and phase II detoxification. J Biol Chem. PMID 17526492
- Murakami M et al. (2002) Prostaglandin E synthase. Prostaglandins Other Lipid Mediat. PMID 12432931
- Peters-Golden M et al. (2003) 5-lipoxygenase and FLAP. Prostaglandins Leukot Essent Fatty Acids. PMID 12895592
- Hoey L et al. (2009) Studies of biomarker responses to intervention with vitamin B-12: a systematic review of randomized controlled trials. Am J Clin Nutr. PMID 19403638
- Galijasevic S et al. (2006) Myeloperoxidase metabolizes thiocyanate in a reaction driven by nitric oxide. Biochemistry. PMID 16430221
- Holleran WM et al. (1990) Serine-palmitoyl transferase activity in cultured human keratinocytes. J Lipid Res. PMID 2246616
- Kypreos KE et al. (2001) Domains of apolipoprotein E contributing to triglyceride and cholesterol homeostasis in vivo. Carboxyl-terminal region 203-299 promotes hepatic very low density lipoprotein-triglyceride secretion. J Biol Chem. PMID 11279066
- Powis G et al. (2001) Properties and biological activities of thioredoxins. Annu Rev Pharmacol Toxicol. PMID 11264458
- Liu YY et al. (1999) Expression of glucosylceramide synthase, converting ceramide to glucosylceramide, confers adriamycin resistance in human breast cancer cells. J Biol Chem. PMID 9873062
- Proctor PH. (1996) Free radicals, uric acid, and human disease. Free Radic Biol Med.. PMID 8846925
- Borzutzky A et al. (2009) Reversible severe combined immunodeficiency phenotype secondary to a mutation of the proton-coupled folate transporter. Clin Immunol. PMID 19740703
- Kraveka JM et al. (2007) Involvement of dihydroceramide desaturase in cell cycle progression in human neuroblastoma cells. J Biol Chem. PMID 17283068
- Inoue T et al. (2003) Mechanism of metal activation of human hematopoietic prostaglandin D synthase. Nat Struct Biol. PMID 12627223
- Spassieva S et al. (2006) Necessary role for the Lag1p motif in (dihydro)ceramide synthase activity. J Biol Chem. PMID 16951403
- Shen W et al. (2008) Inhibition of TLR activation and up-regulation of IL-1R-associated kinase-M expression by exogenous gangliosides. J Immunol. PMID 18354163
- Denis D et al. (1982) Synthesis and biological activities of leukotriene F4 and leukotriene F4 sulfone Prostaglandins.. PMID 6300970
- Adams RL et al. (2009) Review article: Coagulation cascade and therapeutics update: relevance to nephrology. Part 1: Overview of coagulation, thrombophilias and history of anticoagulants. Nephrology (Carlton). PMID 19674315
- Kilpatrick L et al. (1991) Inhibition of human neutrophil superoxide generation by alpha 1-antichymotrypsin. J Immunol. PMID 1848582
- Northrop-Clewes CA et al. (2007) Monitoring micronutrients in cigarette smokers. Clin Chim Acta. PMID 17045981
- Penning TM et al. (2004) Structure-function of human 3 alpha-hydroxysteroid dehydrogenases: genes and proteins. Mol Cell Endocrinol. PMID 15026176
- Kwak SE et al. (2009) Pyridoxine 5'-phosphate oxidase, not pyridoxal kinase, involves in long-term potentiation induction in the rat dentate gyrus. Hippocampus. PMID 18680158
- Chanarin I (1980) Cobalamins and nitrous oxide: a review. J Clin Pathol. PMID 6107306
- Hahn FM et al. (1996) Human isopentenyl diphosphate: dimethylallyl diphosphate isomerase: overproduction, purification, and characterization. Arch Biochem Biophys. PMID 8806705
- Lijnen HR (2001) Elements of the fibrinolytic system. Ann N Y Acad Sci. PMID 11460480
- Araya Z et al. (1999) 6alpha-hydroxylation of taurochenodeoxycholic acid and lithocholic acid by CYP3A4 in human liver microsomes. Biochim Biophys Acta. PMID 10216279
- Fernandes-Costa F et al. (1982) Vitamin B12 binders (transcobalamins) in serum. Crit Rev Clin Lab Sci.. PMID 6295699
- Cipollone F et al. (2008) Cyclooxygenase and prostaglandin synthases in atherosclerosis: recent insights and future perspectives. Pharmacol Ther. PMID 18420277
- Basu S (2008) F2-isoprostanes in human health and diseases: from molecular mechanisms to clinical implications. Antioxid Redox Signal. PMID 18522490
- Hammons AL et al. (2009) Folate/homocysteine phenotypes and MTHFR 677C>T genotypes are associated with serum levels of monocyte chemoattractant protein-1. Clin Immunol. PMID 19625220
- Lu C et al. (2006) Identification and characterization of selenoprotein K: an antioxidant in cardiomyocytes. FEBS Lett. PMID 16962588
- Lucock M (2000) Folic acid: nutritional biochemistry, molecular biology, and role in disease processes. Mol Genet Metab. PMID 11001804
- Chen Y et al. (1998) Expression and characterization of human group V phospholipase A2. Biochim Biophys Acta. PMID 9767110
- Johnsen IB et al. (2006) Toll-like receptor 3 associates with c-Src tyrosine kinase on endosomes to initiate antiviral signaling. EMBO J. PMID 16858407
- Abu Khaled M et al. (1986) Inactivation of B12 and folate coenzymes by butyl nitrite as observed by NMR: implications on one-carbon transfer mechanism. Biochem Biophys Res Commun. PMID 3954771
- Morrow JD et al. (1996) The isoprostanes. Current knowledge and directions for future research. Biochem Pharmacol.. PMID 8534261
- Packer L et al. (1995) alpha-Lipoic acid as a biological antioxidant. Free Radic Biol Med. PMID 7649494
- Bütikofer P et al. (1993) Generation of phosphatidic acid during calcium-loading of human erythrocytes. Evidence for a phosphatidylcholine-hydrolyzing phospholipase D. Eur J Biochem. PMID 8386626
- Hoey L et al. (2009) Studies of biomarker responses to intervention with riboflavin: a systematic review. Am J Clin Nutr. PMID 19403631
- Neumann D et al. (2007) The death domain of IRAK-1: an oligomerization domain mediating interactions with MyD88, Tollip, IRAK-1, and IRAK-4. Biochem Biophys Res Commun. PMID 17276401
- Gao Y et al. (2004) Regulation of the selenoprotein SelS by glucose deprivation and endoplasmic reticulum stress - SelS is a novel glucose-regulated protein. FEBS Lett. PMID 15063746
- Malle E et al. (2006) Modification of low-density lipoprotein by myeloperoxidase-derived oxidants and reagent hypochlorous acid. Biochim Biophys Acta. PMID 16698314
- Schaap D et al. (1990) Purification, cDNA-cloning and expression of human diacylglycerol kinase. FEBS Lett. PMID 2175712
- Feghali CA et al. (1997) Cytokines in acute and chronic inflammation. Front Biosci. PMID 9159205
- Karthikeyan S et al. (2003) Ligand binding-induced conformational changes in riboflavin kinase: structural basis for the ordered mechanism. Biochemistry. PMID 14580199
- Banning A et al. (2008) GPx2 counteracts PGE2 production by dampening COX-2 and mPGES-1 expression in human colon cancer cells. Antioxid Redox Signal. PMID 18479189
- Fakhrzadeh H et al. (2006) Total plasma homocysteine, folate, and vitamin B12 status in healthy Iranian adults: the Tehran homocysteine survey (2003-2004)/a cross-sectional population based study. BMC Public Health. PMID 16472406
- Lööf L et al. (1978) Enzymatic sulphation of bile salts in human liver. Biochim Biophys Acta. PMID 698243
- Manieri W et al. (2007) Human glycinamide ribonucleotide transformylase: active site mutants as mechanistic probes. Biochemistry. PMID 17198385
- Sakurai T et al. (1996) Phospholipase A(2) activity in non-glycated and glycated low density lipoproteins. Biochim Biophys Acta. PMID 8652655
- Mamalakis G et al. (1998) Anxiety and adipose essential fatty acid precursors for prostaglandin E1 and E2. J Am Coll Nutr. PMID 9627909
- He YN et al. (2004) [The role of Cubilin in albumin-induced MCP-1, RANTES expression by renal tubular epithelial cells] Zhonghua Yi Xue Za Zhi. PMID 15631778
- Schumm K et al. (2006) Regulation of p53 tumour suppressor target gene expression by the p52 NF-kappaB subunit. EMBO J. PMID 16990795
- Skacel N et al. (2005) Identification of amino acids required for the functional up-regulation of human dihydrofolate reductase protein in response to antifolate Treatment. J Biol Chem. PMID 15817466
- Schöneich C (2005) Methionine oxidation by reactive oxygen species: reaction mechanisms and relevance to Alzheimer's disease. Biochim Biophys Acta. PMID 15680219
- Itabe H (2009) Oxidative modification of LDL: its pathological role in atherosclerosis. Clin Rev Allergy Immunol. PMID 18987785
- Singh S et al. (2007) Properties of an unusual heme cofactor in PLP-dependent cystathionine beta-synthase. Nat Prod Rep. PMID 17534535